STA1 (SGD:S000029522)
GO-CAM causal activity model. Organism: Saccharomyces cerevisiae S288C.

Annotated activities:
- STA1 has glucan 1,4-alpha-glucosidase activity [mutant phenotype: PMID 31346683]